# Serotonergic synapse
KEGG reference pathway map04726
Class: Organismal Systems > Nervous system

Serotonin (5-Hydroxytryptamine, 5-HT) is a monoamine neurotransmitter that plays important roles in physiological functions such as learning and memory, emotion, sleep, pain, motor function and endocrine secretion, as well as in pathological states including abnormal mood and cognition. Once released from presynaptic axonal terminals, 5-HT binds to receptors, which have been divided into 7 subfamilies on the basis of conserved structures and signaling mechanisms. These families include the ionotropic 5-HT3 receptors and G-protein-coupled 5-HT receptors, the 5-HT1 (Gi /Go -coupled), 5-HT2(Gq-coupled), 5-HT4/6/7 (Gs-coupled) and 5-HT5 receptors. Presynaptically localized 5-HT1B receptors are thought to be the autoreceptors that suppress excess 5-HT release. 5-HT's actions are terminated by transporter- mediated reuptake into neurons, leading to catabolism by monoamine oxidase.

[Interactions and regulation]
* Calcium cation activates TRPC1.
* Serotonin activates HTR2.
* HTR2 activates GNAQ.
* GNAQ activates PLCB.
* PLCB activates D-myo-Inositol 1,4,5-trisphosphate.
* D-myo-Inositol 1,4,5-trisphosphate activates ITPR1/ITPR2/ITPR3.
* Serotonin activates HTR3, HTR4/HTR6/HTR7, HTR1 and HTR5.
* HTR2 activates CACNA1C group (CACNA1C, CACNA1D, CACNA1F, CACNA1S).
* GNAQ activates PLA2G4.
* HTR5 activates GNAI group (GNAI, GNAO, GNB1, GNB2, GNB3, GNB4, GNB5, GNG2, GNG3, GNG4, GNG5, GNG7, GNG8, GNG10, GNG11, GNG12, GNG13, GNGT1, GNGT2).
* GNAI group activates PLCB and KCNJ3 group (KCNJ3, KCNJ6, KCNJ9, KCNJ5).
* GNAI group inhibits CACNA1A/CACNA1B and ADCY5.
* HTR1 activates GNAI group.
* HTR4/HTR6/HTR7 activates GNAS.
* GNAS activates ADCY5.
* Diacylglycerol activates PRKCA/PRKCB/PRKCG.
* Calcium cation activates PRKCA/PRKCB/PRKCG.
* PTGS1/PTGS2 indirectly inhibits ADCY5.
* PRKCA/PRKCB/PRKCG inhibits CASP3.
* Calcium cation indirectly activates HRAS/KRAS/NRAS and DUSP1.
* DUSP1 inhibits ERK by dephosphorylation.
* ERK activates PRKCA/PRKCB/PRKCG.
* HRAS/KRAS/NRAS activates ARAF/BRAF/RAF1.
* ARAF/BRAF/RAF1 activates MAP2K1.
* MAP2K1 activates ERK by phosphorylation.
* RAPGEF3 activates 3',5'-Cyclic AMP.
* 3',5'-Cyclic AMP activates PKA.

[Orthologs on the map]
* monoamine oxidase (MAO, aofH, K00274) [EC 1.4.3.4]: human MAOA, MAOB
* arachidonate 12-lipoxygenase (ALOX12, K00458) [EC 1.13.11.31]: human ALOX12
* arachidonate 15-lipoxygenase (ALOX15, K00460) [EC 1.13.11.33]: human ALOX15
* arachidonate 5-lipoxygenase (ALOX5, K00461) [EC 1.13.11.34]: human ALOX5
* tryptophan 5-monooxygenase (TPH1_2, K00502) [EC 1.14.16.4]: human TPH2, TPH1
* prostaglandin-endoperoxide synthase 1 (PTGS1, COX1, K00509) [EC 1.14.99.1]: human PTGS1
* aromatic-L-amino-acid/L-tryptophan decarboxylase (DDC, TDC, K01593) [EC 4.1.1.28, 4.1.1.105]: human DDC
* caspase 3 (CASP3, K02187) [EC 3.4.22.56]: human CASP3
* classical protein kinase C alpha type (PRKCA, K02677) [EC 2.7.11.13]: human PRKCA, PRKCB, PRKCG; budding yeast PKC1
* GTPase HRas (HRAS, K02833): human HRAS
* 5-hydroxytryptamine receptor 1 (HTR1, K04153): human HTR1A, HTR1B, HTR1D, HTR1E, HTR1F
* 5-hydroxytryptamine receptor 2 (HTR2, K04157): human HTR2A, HTR2B, HTR2C
* 5-hydroxytryptamine receptor 4 (HTR4, K04160): human HTR4
* 5-hydroxytryptamine receptor 5 (HTR5, K04161): human HTR5A
* 5-hydroxytryptamine receptor 6 (HTR6, K04162): human HTR6
* 5-hydroxytryptamine receptor 7 (HTR7, K04163): human HTR7
* voltage-dependent calcium channel P/Q type alpha-1A (CACNA1A, CAV2.1, K04344): human CACNA1A
* protein kinase A (PKA, K04345) [EC 2.7.11.11]: human PRKACA, PRKACB, PRKACG, PRKX; budding yeast TPK1, TPK3, TPK2
* guanine nucleotide-binding protein G(I)/G(S)/G(O) subunit gamma-12 (GNG12, K04347): human GNG12, 648044
* B-Raf proto-oncogene serine/threonine-protein kinase (BRAF, K04365) [EC 2.7.11.1]: human BRAF
* RAF proto-oncogene serine/threonine-protein kinase (RAF1, K04366) [EC 2.7.11.1]: human RAF1
* mitogen-activated protein kinase kinase 1 (MAP2K1, MEK1, K04368) [EC 2.7.12.2]: human MAP2K1
* mitogen-activated protein kinase 1/3 (ERK, MAPK1_3, K04371) [EC 2.7.11.24]: human MAPK1, MAPK3; budding yeast FUS3, KSS1
* amyloid beta A4 protein (APP, K04520): human APP
* guanine nucleotide-binding protein G(o) subunit alpha (GNAO, G-ALPHA-O, K04534): human GNAO1
* guanine nucleotide-binding protein G(I)/G(S)/G(T) subunit beta-1 (GNB1, K04536): human GNB1; budding yeast STE4
* guanine nucleotide-binding protein G(I)/G(S)/G(T) subunit beta-2 (GNB2, K04537): human GNB2
* guanine nucleotide-binding protein subunit beta-4 (GNB4, K04538): human GNB4
* guanine nucleotide-binding protein subunit beta-5 (GNB5, K04539): human GNB5
* guanine nucleotide-binding protein G(I)/G(S)/G(O) subunit gamma-3 (GNG3, K04540): human GNG3
* guanine nucleotide-binding protein G(I)/G(S)/G(O) subunit gamma-4 (GNG4, K04541): human GNG4
* guanine nucleotide-binding protein G(I)/G(S)/G(O) subunit gamma-5 (GNG5, K04542): human GNG5
* guanine nucleotide-binding protein G(I)/G(S)/G(O) subunit gamma-7 (GNG7, K04543): human GNG7
* guanine nucleotide-binding protein G(I)/G(S)/G(O) subunit gamma-8 (GNG8, K04544): human GNG8
* guanine nucleotide-binding protein G(I)/G(S)/G(O) subunit gamma-10 (GNG10, K04545): human GNG10
* guanine nucleotide-binding protein G(I)/G(S)/G(O) subunit gamma-11 (GNG11, K04546): human GNG11
* guanine nucleotide-binding protein G(I)/G(S)/G(O) subunit gamma-13 (GNG13, K04547): human GNG13
* guanine nucleotide-binding protein G(T) subunit gamma-T1 (GNGT1, K04548): human GNGT1
* guanine nucleotide-binding protein G(I)/G(S)/G(O) subunit gamma-T2 (GNGT2, K04549): human GNGT2
* guanine nucleotide-binding protein G(i) subunit alpha (GNAI, K04630): human GNAI1, GNAI2, GNAI3; budding yeast GPA2
* guanine nucleotide-binding protein G(s) subunit alpha (GNAS, K04632): human GNAS
* guanine nucleotide-binding protein G(q) subunit alpha (GNAQ, K04634): human GNAQ
* 5-hydroxytryptamine receptor 3 (HTR3, K04819): human HTR3C, HTR3D, HTR3E, HTR3A, HTR3B
* voltage-dependent calcium channel N type alpha-1B (CACNA1B, CAV2.2, K04849): human CACNA1B
* voltage-dependent calcium channel L type alpha-1C (CACNA1C, CAV1.2, K04850): human CACNA1C
* voltage-dependent calcium channel L type alpha-1D (CACNA1D, CAV1.3, K04851): human CACNA1D
* voltage-dependent calcium channel L type alpha-1F (CACNA1F, CAV1.4, K04853): human CACNA1F
* voltage-dependent calcium channel L type alpha-1S (CACNA1S, CAV1.1, K04857): human CACNA1S
* potassium voltage-gated channel Shal-related subfamily D member 2 (KCND2, KV4.2, K04892): human KCND2
* potassium intermediate/small conductance calcium-activated channel subfamily N member 2 (KCNN2, KCA2.2, K04943): human KCNN2
* inositol 1,4,5-triphosphate receptor type 1 (ITPR1, K04958): human ITPR1
* inositol 1,4,5-triphosphate receptor type 2 (ITPR2, K04959): human ITPR2
* inositol 1,4,5-triphosphate receptor type 3 (ITPR3, K04960): human ITPR3
* transient receptor potential cation channel subfamily C member 1 (TRPC1, K04964): human TRPC1
* potassium inwardly-rectifying channel subfamily J member 3 (KCNJ3, KIR3.1, K04997): human KCNJ3
* potassium inwardly-rectifying channel subfamily J member 5 (KCNJ5, KIR3.4, K04999): human KCNJ5
* potassium inwardly-rectifying channel subfamily J member 6 (KCNJ6, KIR3.2, K05000): human KCNJ6
* potassium inwardly-rectifying channel subfamily J member 9 (KCNJ9, KIR3.3, K05002): human KCNJ9
* solute carrier family 6 (neurotransmitter transporter, serotonin) member 4 (SLC6A4, SERT, K05037): human SLC6A4
* gamma-aminobutyric acid receptor subunit beta (GABRB, K05181): human GABRB1, GABRB2, GABRB3
* phosphatidylinositol phospholipase C, beta (PLCB, K05858) [EC 3.1.4.11]: human PLCB1, PLCB2, PLCB3, PLCB4
* cytochrome P450 family 2 subfamily C (CYP2C, K07413) [EC 1.14.14.1]: human CYP2C19, CYP2C8, CYP2C9, CYP2C18
* cytochrome P450 family 2 subfamily D (CYP2D, K07414) [EC 1.14.14.1]: human CYP2D6
* cytochrome P450 family 2 subfamily J (CYP2J, K07418) [EC 1.14.14.1, 1.14.14.73, 1.14.14.74, 1.14.14.75]: human CYP2J2
* cytochrome P450 family 4 subfamily X (CYP4X, K07428) [EC 1.14.14.1]: human CYP4X1
* guanine nucleotide-binding protein G(I)/G(S)/G(T) subunit beta-3 (GNB3, K07825): human GNB3
* guanine nucleotide-binding protein G(I)/G(S)/G(O) subunit gamma-2 (GNG2, K07826): human GNG2
* GTPase KRas (KRAS, KRAS2, K07827): human KRAS; budding yeast RAS2, RAS1
* GTPase NRas (NRAS, K07828): human NRAS
* Rap guanine nucleotide exchange factor 3 (RAPGEF3, EPAC1, K08014): human RAPGEF3
* arachidonate 12-lipoxygenase (R-type) (ALOX12B, K08021) [EC 1.13.11.-]: human ALOX12B
* arachidonate 15-lipoxygenase (second type) / 8-lipoxygenase (S-type) (ALOX15B, K08022) [EC 1.13.11.33, 1.13.11.-]: human ALOX15B
* adenylate cyclase 5 (ADCY5, K08045) [EC 4.6.1.1]: human ADCY5
* MFS transporter, DHA1 family, solute carrier family 18 (vesicular amine transporter), member A1/2 (SLC18A1_2, VMAT, K08155): human SLC18A1, SLC18A2
* A-Raf proto-oncogene serine/threonine-protein kinase (ARAF, ARAF1, K08845) [EC 2.7.11.1]: human ARAF
* prostaglandin-endoperoxide synthase 2 (PTGS2, COX2, K11987) [EC 1.14.99.1]: human PTGS2
* cytosolic phospholipase A2 (PLA2G4, CPLA2, K16342) [EC 3.1.1.4]: human PLA2G4B, PLA2G4E, PLA2G4F, PLA2G4D, PLA2G4A, PLA2G4C, JMJD7-PLA2G4B
* cytochrome P450 family 2 subfamily D6 (CYP2D6, K17712) [EC 1.14.14.1]: human 107987478, CYP2D6, CYP2D7
* cytochrome P450 family 2 subfamily C8 (CYP2C8, K17718) [EC 1.14.14.1]: human CYP2C8
* cytochrome P450 family 2 subfamily C9 (CYP2C9, K17719) [EC 1.14.14.51, 1.14.14.52, 1.14.14.53, 1.14.14.-]: human CYP2C9
* cytochrome P450 family 2 subfamily C18 (CYP2C18, K17720) [EC 1.14.14.1]: human CYP2C18
* cytochrome P450 family 2 subfamily C19 (CYP2C19, K17721) [EC 1.14.14.51, 1.14.14.52, 1.14.14.53, 1.14.14.75, 1.14.14.-]: human CYP2C19
* classical protein kinase C beta type (PRKCB, K19662) [EC 2.7.11.13]: human PRKCB
* classical protein kinase C gamma type (PRKCG, K19663) [EC 2.7.11.13]: human PRKCG
* dual specificity protein phosphatase 1 (DUSP1, K21278) [EC 3.1.3.16, 3.1.3.48]: human DUSP1

[Compounds]
* Calcium cation (C00076)
* L-Tryptophan (C00078)
* Diacylglycerol (C00165)
* Arachidonate (C00219)
* Potassium cation (C00238)
* Prostaglandin H2 (C00427)
* 3',5'-Cyclic AMP (C00575)
* Prostaglandin E2 (C00584)
* Prostaglandin F2alpha (C00639)
* 5-Hydroxy-L-tryptophan (C00643)
* Prostaglandin D2 (C00696)
* Serotonin (C00780)
* Leukotriene A4 (C00909)
* D-myo-Inositol 1,4,5-trisphosphate (C01245)
* Sodium cation (C01330)
* Leukotriene B4 (C02165)
* Leukotriene C4 (C02166)
* Thromboxane A2 (C02198)
* 8(R)-HPETE (C04822)
* 5(S)-HPETE (C05356)
* 5-Hydroxyindoleacetate (C05635)
* Prostaglandin A2 (C05953)
* Prostaglandin B2 (C05954)
* Prostaglandin C2 (C05955)
* Prostaglandin G2 (C05956)
* Prostaglandin J2 (C05957)
* Thromboxane B2 (C05963)
* 11-Dehydro-thromboxane B2 (C05964)
* 12(S)-HPETE (C05965)
* 15(S)-HPETE (C05966)
* 5,6-EET (C14768)
* 8,9-EET (C14769)
* 11,12-EET (C14770)
* 14,15-EET (C14771)
* 5,6-DHET (C14772)
* 8,9-DHET (C14773)
* 11,12-DHET (C14774)
* 14,15-DHET (C14775)
* 12(R)-HPETE (C14812)
* 11(R)-HPETE (C14820)
* 9(S)-HPETE (C14821)
* 8(S)-HPETE (C14823)

[Network elements (human)]
* Serotonin metabolism (N01551)
* Serotonin-HTR2-GNAQ/11 signaling pathway (N01900)
* Serotonin-HTR1/5-GNAI/O signaling pathway (N01901)
* Transport of serotonin, SLC6A4 (N01902)

[Related pathways]
* Tryptophan metabolism (map00380)
* Arachidonic acid metabolism (map00590)
* Calcium signaling pathway (map04020)
* Synaptic vesicle cycle (map04721)
* Bile secretion (map04976)

[Cross-references]
* GO: 0007210

[References]
* Millan MJ et al. Signaling at G-protein-coupled serotonin receptors: recent advances and future research directions. Trends Pharmacol Sci 29:454-64 (2008) doi:10.1016/j.tips.2008.06.007
* Bockaert J et al. Neuronal 5-HT metabotropic receptors: fine-tuning of their structure, signaling, and roles in synaptic modulation. Cell Tissue Res 326:553-72 (2006) doi:10.1007/s00441-006-0286-1
* Raymond JR et al. Multiplicity of mechanisms of serotonin receptor signal transduction. Pharmacol Ther 92:179-212 (2001) doi:10.1016/S0163-7258(01)00169-3
* Noda M et al. Multiple signal transduction pathways mediated by 5-HT receptors. Mol Neurobiol 29:31-9 (2004) doi:10.1385/MN:29:1:31
* Daubert EA and Condron BG. Serotonin: a regulator of neuronal morphology and circuitry. Trends Neurosci 33:424-34 (2010) doi:10.1016/j.tins.2010.05.005
* Chameau P and van Hooft JA. Serotonin 5-HT(3) receptors in the central nervous system. Cell Tissue Res 326:573-81 (2006) doi:10.1007/s00441-006-0255-8
* Tournois C et al. Cross-talk between 5-hydroxytryptamine receptors in a serotonergic cell line. Involvement of arachidonic acid metabolism. J Biol Chem 273:17498-503 (1998) PMID:9651340
* Iliff JJ et al. Epoxyeicosanoid signaling in CNS function and disease. Prostaglandins Other Lipid Mediat 91:68-84 (2010) doi:10.1016/j.prostaglandins.2009.06.004
* Adayev T et al. The G protein-coupled 5-HT1A receptor causes suppression of caspase-3 through MAPK and protein kinase Calpha. Biochim Biophys Acta 1640:85-96 (2003) doi:10.1016/S0167-4889(03)00023-5
* Albert PR and Tiberi M. Receptor signaling and structure: insights from serotonin-1 receptors. Trends Endocrinol Metab 12:453-60 (2001) doi:10.1016/S1043-2760(01)00498-2
* Durham PL and Russo AF. Serotonergic repression of mitogen-activated protein kinase control of the calcitonin gene-related peptide enhancer. Mol Endocrinol 12:1002-9 (1998) PMID:9658404
* Robert S et al. Regulation of the amyloid precursor protein ectodomain shedding by the 5-HT4 receptor and Epac. FEBS Lett 579:1136-42 (2005) doi:10.1016/j.febslet.2005.01.010
* Lezoualc'h F and Robert SJ. The serotonin 5-HT4 receptor and the amyloid precursor protein processing. Exp Gerontol 38:159-66 (2003) doi:10.1016/S0531-5565(02)00157-2
* Durham PL and Russo AF. Differential regulation of mitogen-activated protein kinase-responsive genes by the duration of a calcium signal. Mol Endocrinol 14:1570-82 (2000) doi:10.1210/mend.14.10.0529
* Hagberg GB et al. Stimulation of 5-HT2A receptors on astrocytes in primary culture opens voltage-independent Ca2+ channels. Neurochem Int 32:153-62 (1998) PMID:9542727
* Nestler EJ et al. Molecular neuropharmacology: A foundation for clinical neuroscience The McGraw-Hill Companies, Inc. (2001)
* PubMed ids linked to this entry: 11043573, 11701344, 11916537, 12543273, 12676358, 15034221, 15710402, 16826372, 16896947, 18676031, 19545642, 20561690, 9651340, 9658404, 9542727
